Ubiquitination in B cell activation
PMC5490640

Automatic matches of the figure's words to Homo sapiens gene names (unchecked): CD40, TRAF3, TRAF2, TRAF6, OTUD7B
